Epithelial Mesenchymal Transition
Key event 1457, AOP-Wiki

Level of organisation: Cellular
Cell type: epithelial cell
Organ: organ
Component: process epithelial to mesenchymal transition (GO:0001837), object Epithelial cell (FMA:66768), action occurrence
Upstream events: Increase, Inflammation; Activation, Transforming Growth Factor beta pathway; beta-catenin activation; Activation, TGF-beta pathway; Antagonism, Estrogen receptor; Non-coding RNA expression profile alteration; Increase, DNA methyltransferase inhibition; Increase, Transforming growth factor-beta signaling
Downstream events: Collagen Deposition; Increase, Collagen accumulation; Fibroproliferative airway lesions; Treatment-resistant gastric cancer; Pulmonary fibrosis; metastatic breast cancer; Airway remodeling; Increase, Cancer; Increase, Extracellular matrix deposition
Taxa (evidence): humans (high)
Life stages: Not Otherwise Specified
Sex: Unspecific

Part of:
- Peroxisome proliferator-activated receptors γ inactivation leading to lung fibrosis (AOP 206, as key event)
- Latent Transforming Growth Factor beta1 activation leads to pulmonary fibrosis (AOP 241, as key event)
- α-diketone-induced bronchiolitis obliterans (AOP 280, as key event)
- Increase in reactive oxygen species (ROS) leading to human treatment-resistant gastric cancer (AOP 298, as key event)
- Toll-like receptor 4 activation and peroxisome proliferator-activated receptor gamma inactivation leading to pulmonary fibrosis (AOP 347, as key event)
- Aryl hydrocarbon receptor activation leading to lung fibrosis through TGF-β dependent fibrosis toxicity pathway (AOP 414, as key event)
- Aryl hydrocarbon receptor activation leading to lung fibrosis through IL-6 toxicity pathway (AOP 415, as key event)
- DNA damage and mutations leading to Metastatic Breast Cancer (AOP 443, as key event)
- Adverse outcome pathway of PM-induced respiratory toxicity (AOP 452, as key event)
- Succinate dehydrogenase inactivation leads to cancer by promoting EMT (AOP 474, as key event)
- Activation of Transient Receptor Potential A1 (TRPA1) Leading to Pulmonary Fibrosis (AOP 655, as key event)

How it works:
Epithelial-mesenchymal transition (EMT) is a phenomenon in which the cells transit from epithelial-like into mesenchymal-like phenotypes (Huan et al., 2022; Tanabe, 2017; Tanabe et al., 2015). In cancer, cells exhibiting EMT features contribute to metastasis and drug resistance.
It is known that D-2-hydroxyglurate induces EMT (Guerra et al., 2017; Jia et al., 2018; Mishra et al., 2018; Sciacovelli & Frezza, 2017). D-2-hydroxyglurate, an inhibitor of Jumonji-family histone demethylase, increased the trimethylation of histone H3 lysine 4 (H3K4) in the promoter region of the zinc finger E-box-binding homeobox 1 (ZEB1), followed by the induction of EMT (Colvin et al., 2016).
Wnt5a induces EMT and metastasis in non-small-cell lung cancer (Wang et al., 2017).
EMT is related to Wnt/beta-catenin signaling and is important for treatment-resistant cancer (Tanabe et al., 2016).
TGFbeta induces EMT (Wendt et al., 2010).
ZEB is one of the critical transcription factors for EMT regulation (Zhang et al., 2015).
SNAI1 (Snail) is an important transcription factor for cell differentiation and survival. The phosphorylation and nuclear localization of Snail1 induced by Wnt signaling pathways are critical for the regulation of EMT (Kaufhold & Bonavida, 2014).
Transcription factors SNAI1 and TWIST1 induce EMT (Hodge et al., 2018) (Mani et al., 2008).
It is suggested that Sp1, a transcription factor involved in cell growth and metastasis, is induced by cytochrome P450 1B1 (CYP1B1), and promotes EMT, which leads to cell proliferation and metastasis (Kwon et al., 2016).
Biological state An epithelial-mesenchymal transition (EMT) is a biologic process in which epithelial cells are polarized, interact through their basal surface with basement membrane, and undergo biochemical changes to assume a mesenchymal cell phenotype. This phenotypic transformation has various characters such as enhanced migratory capacity, high invasiveness, elevated resistance to apoptosis, and greatly increased production of ECM components (Kalluri, R., and Neilson, E.G. 2003). The completion of an EMT is signalled by the degradation of the underlying basement membrane and the formation of a mesenchymal cell that can migrate away from the epithelial layer in which it originated. EMT has a number of distinct molecular processes like activation of transcription factors, expression of specific cell surface proteins, reorganization and expression of cytoskeletal proteins, production of ECM-degrading enzymes, and changes in the expression of specific microRNAs. These factors are used as biomarkers to demonstrate the passage of a cell through an EMT. Biological compartment Cellular Role in General Biology: Excessive proliferation of epithelial cells and angiogenesis mark the initiation and early growth of primary epithelial cancers. (Hanahan, D., and Weinberg, R.A. 2000). The subsequent acquisition of invasiveness, initially manifest by invasion through the basement membrane, is thought to herald the onset of the last stages of the multi-step process that leads eventually to metastatic dissemination, with life-threatening consequences. There has been an intense research going on in the genetic controls and biochemical mechanisms underlying the acquisition of the invasive phenotype and the subsequent systemic spread of the cancer cell. Activation of an EMT program has been proposed as the critical mechanism for the acquisition of malignant phenotypes by epithelial cancer cells (Thiery, J.P. 2002). Pre-clinical experiments such as mice models and cell culture experiments has demonstrated that carcinoma cells can acquire a mesenchymal phenotype and express mesenchymal markers such as α-SMA, FSP1, vimentin, and desmin (Yang, J., and Weinberg, R.A. 2008). These cells are seen at the invasive front of primary tumors and are considered to be the cells that eventually enter into subsequent steps of the invasion-metastasis cascade, i.e., intravasation, transport through the circulation, extravasation, formation of micro metastases, and ultimately colonization (the growth of small colonies into macroscopic metastases) (Thiery, J.P. 2002, Fidler, I.J., and Poste, G. 2008, Brabletz, T., et al. 2001). An apparent paradox comes from the observation that the EMT-derived migratory cancer cells typically establish secondary colonies at distant sites that resemble, at the histopathological level, the primary tumor from which they arose; accordingly, they no longer exhibit the mesenchymal phenotypes ascribed to metastasizing carcinoma cells. Reconciling this behaviour with the proposed role of EMT as a facilitator of metastatic dissemination requires the additional notion that metastasizing cancer cells must shed their mesenchymal phenotype via a MET during the course of secondary tumor formation (Zeisberg, M et al 2005). The tendency of disseminated cancer cells to undergo EMT likely reflects the local microenvironments that they encounter after extravasation into the parenchyma of a distant organ, quite possibly the absence of the heterotypic signals they experienced in the primary tumor that were responsible for inducing the EMT in the first place (Thiery, J.P. 2002, Jechlinger, M et al 2002, Bissell, M.J et al 2002). These evidences indicate that induction of an EMT is likely to be a centrally important mechanism for the progression of carcinomas to a metastatic stage and implicates MET during the subsequent colonization process. However, many steps of this mechanistic model still require direct experimental validation. It remains unclear at present whether these phenomena and molecular mechanisms relate to and explain the metastatic dissemination of non-epithelial cancer cells. The entire spectrum of signaling agents that contribute to EMTs of carcinoma cells remains unclear. One theory suggests that the genetic and epigenetic alterations undergone by cancer cells during the course of primary tumor formation render them especially responsive to EMT-inducing heterotypic signals originating in the tumor-associated stroma. Oncogenes induce senescence, and recent studies suggest that cancer cell EMTs may also play a role in preventing senescence induced by oncogenes, thereby facilitating subsequent aggressive dissemination (Smit, M.A., and Peeper, D.S. 2008, Ansieau, S., et al. 2008, Weinberg, R.A. 2008). In the case of many carcinomas, EMT-inducing signals emanating from the tumor-associated stroma, notably HGF, EGF, PDGF, and TGF-β, appear to be responsible for the induction or functional activation in cancer cells of a series of EMT-inducing transcription factors, notably Snail, Slug, zinc finger E-box binding homeobox 1 (ZEB1), Twist, Goosecoid, and FOXC2 (Thiery, J.P. 2002, Jechlinger, M et al 2002, Shi, Y., and Massague, J. 2003, Niessen, K., et al. 2008, Medici, D et al 2008, Kokudo, T., et al. 2008). Once expressed and activated, each of these transcription factors can act pleiotropically to choreograph the complex EMT program, more often than not with the help of other members of this cohort of transcription factors. The actual implementation by these cells of their EMT program depends on a series of intracellular signaling networks involving, among other signal- transducing proteins, ERK, MAPK, PI3K, Akt, Smads, RhoB, β-catenin, lymphoid enhancer binding factor (LEF), Ras, and c-Fos as well as cell surface proteins such as β4 integrins, α5β1 integrin, and αVβ6 integrin (Tse, J.C., and Kalluri, R. 2007). Activation of EMT programs is also facilitated by the disruption of cell-cell adherens junct
ions and the cell-ECM adhesions mediated by integrins (Yang, J., and Weinberg, R.A. 2008, Weinberg, R.A. 2008, Gupta, P.B et al 2005, Yang, J et al 2006, Mani, S.A., et al. 2007, Mani, S.A., et al. 2008, Hartwell, K.A., et al. 2006, Taki, M et al 2006)..

How it is measured or detected:
Loss of E-cadherin and cell polarity is considered to be a fundamental event in epithelial-mesenchymal transition. The simultaneous expression of epithelial (e.g. E-cadherin) and mesenchymal markers (e.g. N-cadherin and vimentin) within the airway epithelium are indicative for ongoing transition (Borthwick et al. 2009, 2010).
| Method/ measurement referenc | Reliability | Strength of evidence | Assay fit for purpose | Repeatability/ reproducibility | Direct measure
Human cell line | qRT-PCR,cell viability assay, Western blotting,EdU incorporation assay | + | Strong | Yes | Yes | Yes
Human | IHC,micro array,qPCR, SNP array | + | Moderate | Yes | Yes | Yes
- EMT can be detected by immunostaining with pro-surfactant protein-C (pro-SPC) and N-cadherin in idiopathic pulmonary fibrosis (IPF) lung in vivo (Kim et al., 2006).
- EMT can be detected by immunostaining with vimentin in lung alveola in vivo (Kim et al., 2006).
- EMT can be detected as the increased level of the transcription factors, zinc finger E-box-binding homeobox (ZEB), Twist and Snail (Huang et al., 2022).

Taxonomic applicability:
The key event is applicaple in Homo sapiens:
- Wnt5a expression leads to epithelial-mesenchymal transition (EMT) and metastasis in non-small-cell lung cancer in Homo sapiens (Wang et al., 2017).
- WNT2 expression lead to EMT induction in Homo sapiens (Zhou et al., 2016).
- EMT is induced in cancer and involved in cancer metastasis in Homo sapiens (Suarez-Carmona, Lesage, Cataldo, & Gilles, 2017) (Du & Shim, 2016).
Regulation of miRNA expression by DNA replication,damage and repair responses,transcription and translation has been proved in animals like mice,canine and cell line experiments.

References:
Borthwick, L. A., Parker, S. M., Brougham, K. A., Johnson, G. E., Gorowiec, M. R., Ward, C., … Fisher, A. J. (2009). Epithelial to mesenchymal transition (EMT) and airway remodelling after human lung transplantation. Thorax, 64(9), 770–777. https://doi.org/10.1136/thx.2008.104133
Borthwick, L. A., McIlroy, E. I., Gorowiec, M. R., Brodlie, M., Johnson, G. E., Ward, C., … Fisher, A. J. (2010). Inflammation and epithelial to mesenchymal transition in lung transplant recipients: Role in dysregulated epithelial wound repair. American Journal of Transplantation, 10(3), 498–509. https://doi.org/10.1111/j.1600-6143.2009.02953.x
Al Saleh, S., Al Mulla, F., & Luqmani, Y. A. (2011). Estrogen receptor silencing induces epithelial to mesenchymal transition in human breast cancer cells. PloS one, 6(6), e20610.
Bissell, M. J., Radisky, D. C., Rizki, A., Weaver, V. M., & Petersen, O. W. (2002). The organizing principle: microenvironmental influences in the normal and malignant breast. Differentiation, 70(9-10), 537-546.
Bouris, P., Skandalis, S. S., Piperigkou, Z., Afratis, N., Karamanou, K., Aletras, A. J., ... & Karamanos, N. K. (2015). Estrogen receptor alpha mediates epithelial to mesenchymal transition, expression of specific matrix effectors and functional properties of breast cancer cells. Matrix Biology, 43, 42-60.
Brabletz, T., Jung, A., Reu, S., Porzner, M., Hlubek, F., Kunz-Schughart, L. A., ... & Kirchner, T. (2001). Variable β-catenin expression in colorectal cancers indicates tumor progression driven by the tumor environment. Proceedings of the National Academy of Sciences, 98(18), 10356-10361.
Brabletz, T., Jung, A., Reu, S., Porzner, M., Hlubek, F., Kunz-Schughart, L. A., ... & Kirchner, T. (2001). Variable β-catenin expression in colorectal cancers indicates tumor progression driven by the tumor environment. Proceedings of the National Academy of Sciences, 98(18), 10356-10361.
Colvin, H., Nishida, N., Konno, M., Haraguchi, N., Takahashi, H., Nishimura, J., . . . Ishii, H. (2016). Oncometabolite D-2-Hydroxyglurate Directly Induces Epithelial-Mesenchymal Transition and is Associated with Distant Metastasis in Colorectal Cancer. Sci Rep, 6, 36289. doi:10.1038/srep36289
Du, B., & Shim, J. S. (2016). Targeting Epithelial-Mesenchymal Transition (EMT) to Overcome Drug Resistance in Cancer. Molecules, 21(7). doi:10.3390/molecules21070965
Fang, C. X., Ma, C. M., Jiang, L., Wang, X. M., Zhang, N., Ma, J. N., . . . Zhao, Y. D. (2018). p38 MAPK is Crucial for Wnt1- and LiCl-Induced Epithelial Mesenchymal Transition. Curr Med Sci, 38(3), 473-481. doi:10.1007/s11596-018-1903-4
Fidler, I. J., & Poste, G. (2008). The “seed and soil” hypothesis revisited. The lancet oncology, 9(8), 808.
Guerra, F., Guaragnella, N., Arbini, A. A., Bucci, C., Giannattasio, S., & Moro, L. (2017). Mitochondrial Dysfunction: A Novel Potential Driver of Epithelial-to-Mesenchymal Transition in Cancer. Front Oncol, 7, 295. doi:10.3389/fonc.2017.00295
Gupta, P. B., Mani, S., Yang, J., Hartwell, K., & Weinberg, R. A. (2005, January). The evolving portrait of cancer metastasis. In Cold Spring Harbor symposia on quantitative biology (Vol. 70, pp. 291-297). Cold Spring Harbor Laboratory Press.
Hanahan, D., and Weinberg, R.A. (2000). The hall- marks of cancer. Cell. 100:57–70.
Hartwell, K. A., Muir, B., Reinhardt, F., Carpenter, A. E., Sgroi, D. C., & Weinberg, R. A. (2006). The Spemann organizer gene, Goosecoid, promotes tumor metastasis. Proceedings of the National Academy of Sciences, 103(50), 18969-18974.
Jechlinger, M., Grünert, S., & Beug, H. (2002). Mechanisms in epithelial plasticity and metastasis: insights from 3D cultures and expression profiling. Journal of mammary gland biology and neoplasia, 7(4), 415-432.
Hodge, D. Q., Cui, J., Gamble, M. J., & Guo, W. (2018). Histone Variant MacroH2A1 Plays an Isoform-Specific Role in Suppressing Epithelial-Mesenchymal Transition. Sci Rep, 8(1), 841. doi:10.1038/s41598-018-19364-4
Huan, Z., Zhang, Z., Zhou, C., Liu, L., Huang, C. (2022). Epithelial-mesenchymal transition: The history, regulatory mechanism, and cancer therapeutic opportunities. MedComm. 2022 May 18;3(2):e144. doi: 10.1002/mco2.144
Jia, D., Park, J. H., Jung, K. H., Levine, H., & Kaipparettu, B. A. (2018). Elucidating the Metabolic Plasticity of Cancer: Mitochondrial Reprogramming and Hybrid Metabolic States. Cells, 7(3). doi:10.3390/cells7030021
Kalluri, R., & Neilson, E. G. (2003). Epithelial-mesenchymal transition and its implications for fibrosis. The Journal of clinical investigation, 112(12), 1776-1784.
Kaufhold, S., & Bonavida, B. (2014). Central role of Snail1 in the regulation of EMT and resistance in cancer: a target for therapeutic intervention. J Exp Clin Cancer Res, 33, 62. doi:10.1186/s13046-014-0062-0
Kim, K. K., Kugler, M. C., Wolters, P. J., Robillard, L., Galvez, M. G., Brumwell, A. N., . . . Chapman, H. A. (2006). Alveolar epithelial cell mesenchymal transition develops in vivo during pulmonary fibrosis and is regulated by the extracellular matrix. PNAS, 103(35), 13180-13185. doi:10.1073/pnas.0605669103
Kwon, Y. J., Baek, H. S., Ye, D. J., Shin, S., Kim, D., & Chun, Y. J. (2016). CYP1B1 Enhances Cell Proliferation and Metastasis through Induction of EMT and Activation of Wnt/beta-Catenin Signaling via Sp1 Upregulation. PLoS One, 11(3), e0151598. doi:10.1371/journal.pone.0151598
Kokudo, T., Suzuki, Y., Yoshimatsu, Y., Yamazaki, T., Watabe, T., & Miyazono, K. (2008). Snail is required for TGFβ-induced endothelial-mesenchymal transition of embryonic stem cell-derived endothelial cells. Journal of cell science, 121(20), 3317-3324.
Lin, H. Y., Liang, Y. K., Dou, X. W., Chen, C. F., Wei, X. L., Zeng, D., ... & Zhang, G. J. (2018). Notch3 inhibits epithelial–mesenchymal transition in breast cancer via a novel mechanism, upregulation of GATA-3 expression. Oncogenesis, 7(8), 1-15.
Liu, Y., Liu, R., Fu, P., Du, F., Hong, Y., Yao, M., ... & Zheng, S. (2015). N1-Guanyl-1, 7-diaminoheptane sensitizes estrogen receptor negative breast cancer cells to doxorubicin by preventing epithelial-mesenchymal transition through inhibition of eukaryotic translation initiation factor 5A2 activation. Cellular Physiology and Biochemistry, 36(6), 2494-2503.
Mani, S. A., Yang, J., Brooks, M., Schwaninger, G., Zhou, A., Miura, N., ... & Weinberg, R. A. (2007). Mesenchyme Forkhead 1 (FOXC2) plays a key role in metastasis and is associated with aggressive basal-like breast cancers. Proceedings of the National Academy of Sciences, 104(24), 10069-10074.
Mani, S. A., Guo, W., Liao, M. J., Eaton, E. N., Ayyanan, A., Zhou, A. Y., ... & Weinberg, R. A. (2008). The epithelial-mesenchymal transition generates cells with properties of stem cells. Cell, 133(4), 704-715.
Medici, D., Hay, E. D., & Olsen, B. R. (2008). Snail and Slug promote epithelial-mesenchymal transition through β-catenin–T-cell factor-4-dependent expression of transforming growth factor-β3. Molecular biology of the cell, 19(11), 4875-4887.
Mishra, P., Tang, W., Putluri, V., Dorsey, T. H., Jin, F., Wang, F., . . . Ambs, S. (2018). ADHFE1 is a breast cancer oncogene and induces metabolic reprogramming. J Clin Invest, 128(1), 323-340. doi:10.1172/JCI93815
Niessen, K., Fu, Y., Chang, L., Hoodless, P. A., McFadden, D., & Karsan, A. (2008). Slug is a direct Notch target required for initiation of cardiac cushion cellularization. The Journal of cell biology, 182(2), 315-325.
Sciacovelli, M., & Frezza, C. (2017). Metabolic reprogramming and epithelial-to-mesenchymal transition in cancer. FEBS J, 284(19), 3132-3144. doi:10.1111/febs.14090
Shi, Y., & Massagué, J. (2003). Mechanisms of TGF-β signaling from cell membrane to the nucleus. cell, 113(6), 685-700.
Smit, M. A., & Peeper, D. S. (2008). Deregulating EMT and senescence: double impact by a single twist. Cancer cell, 14(1), 5-7.
Suarez-Carmona, M., Lesage, J., Cataldo, D., & Gilles, C. (2017). EMT and inflammation: inseparable actors of cancer progression. Mol Oncol, 11(7), 805-823. doi:10.1002/1878-0261.12095
Sun, J., Yang, X., Zhang, R., Liu, S., Gan, X., Xi, X., . . . Sun, Y. (2017). GOLPH3 induces epithelial-mesenchymal transition via Wnt/beta-catenin signaling pathway in epithelial ovarian cancer. Cancer Med, 6(4), 834-844. doi:10.1002/cam4.1040
Taki, M., Verschueren, K., Yokoyama, K., Nagayama, M., & Kamata, N. (2006). Involvement of Ets-1 transcription factor in inducing matrix metalloproteinase-2 expression by epithelial-mesenchymal transition in human squamous carcinoma cells. International journal of oncology, 28(2), 487-496.
Tanabe, S. (2017). Molecular markers and networks for cancer and stem cells. J Embryol Stem Cell Res, 1(1).
Tanabe, S., Kawabata, T., Aoyagi, K., Yokozaki, H., & Sasaki, H. (2016). Gene expression and pathway analysis of CTNNB1 in cancer and stem cells. World J Stem Cells, 8(11), 384-395. doi:10.4252/wjsc.v8.i11.384
Tanabe, S., Komatsu, M., Kazuhiko, A., Yokozaki, H., & Sasaki, H. (2015). Implications of epithelial-mesenchymal transition in gastric cancer. Translational Gastrointestinal Cancer, 4(4), 258-264
Thiery, J. P. (2002). Epithelial–mesenchymal transitions in tumour progression. Nature reviews cancer, 2(6), 442-454.
Tse, J. C., & Kalluri, R. (2007). Mechanisms of metastasis: epithelial‐to‐mesenchymal transition and contribution of tumor microenvironment. Journal of cellular biochemistry, 101(4), 816-829.
Wang, B., Tang, Z., Gong, H., Zhu, L., & Liu, X. (2017). Wnt5a promotes epithelial-to-mesenchymal transition and metastasis in non-small-cell lung cancer. Biosci Rep, 37(6). doi:10.1042/BSR20171092
Weinberg, R. A. (2008). Twisted epithelial–mesenchymal transition blocks senescence. Nature cell biology, 10(9), 1021-1023.
Wendt, M. K., Smith, J. A., & Schiemann, W. P. (2010). Transforming growth factor-beta-induced epithelial-mesenchymal transition facilitates epidermal growth factor-dependent breast cancer progression. Oncogene, 29(49), 6485-6498. doi:10.1038/onc.2010.377
Wik, E., Ræder, M. B., Krakstad, C., Trovik, J., Birkeland, E., Hoivik, E. A., ... & Salvesen, H. B. (2013). Lack of estrogen receptor-α is associated with epithelial–mesenchymal transition and PI3K alterations in endometrial carcinoma. Clinical Cancer Research, 19(5), 1094-1105.
Yang, J., & Weinberg, R. A. (2008). Epithelial-mesenchymal transition: at the crossroads of development and tumor metastasis. Developmental cell, 14(6), 818-829.
Yang, J., Mani, S. A., & Weinberg, R. A. (2006). Exploring a new twist on tumor metastasis. Cancer research, 66(9), 4549-4552.
Ye, Y., Xiao, Y., Wang, W., Yearsley, K., Gao, J. X., Shetuni, B., & Barsky, S. H. (2010). ERα signaling through slug regulates E-cadherin and EMT. Oncogene, 29(10), 1451-1462.
Zeisberg, M., Shah, A. A., & Kalluri, R. (2005). Bone morphogenic protein-7 induces mesenchymal to epithelial transition in adult renal fibroblasts and facilitates regeneration of injured kidney. Journal of Biological Chemistry, 280(9), 8094-8100.
Zeng, Q., Zhang, P., Wu, Z., Xue, P., Lu, D., Ye, Z., ... & Yan, X. (2014). Quantitative proteomics reveals ER-α involvement in CD146-induced epithelial-mesenchymal transition in breast cancer cells. Journal of proteomics, 103, 153-169.
Zhang, P., Sun, Y., & Ma, L. (2015). ZEB1: at the crossroads of epithelial-mesenchymal transition, metastasis and therapy resistance. Cell Cycle, 14(4), 481-487. doi:10.1080/15384101.2015.1006048
Zhou, Y., Huang, Y., Cao, X., Xu, J., Zhang, L., Wang, J., . . . Zheng, M. (2016). WNT2 Promotes Cervical Carcinoma Metastasis and Induction of Epithelial-Mesenchymal Transition. PLoS One, 11(8), e0160414. doi:10.1371/journal.pone.0160414